Organism: Escherichia coli K-12 MG1655
EC: 2.7.7.18
General function: Involved in catalytic activity
Specific function: Catalyzes the reversible adenylation of nicotinate mononucleotide (NaMN) to nicotinic acid adenine dinucleotide (NaAD)

Reactions
nicotinate beta-D-ribonucleotide + Adenosine triphosphate + Hydrogen ion + Nicotinamide ribotide => Pyrophosphate + Nicotinic acid adenine dinucleotide

Metabolites
Adenosine triphosphate; Hydrogen ion; NAD; Nicotinamide ribotide; Nicotinic acid adenine dinucleotide; NMN; Pyrophosphate

Gene Ontology
Function: catalytic activity; nucleotidyltransferase activity; transferase activity; transferase activity, transferring phosphorus-containing groups
Process: biosynthetic process; cellular metabolic process; coenzyme biosynthetic process; coenzyme metabolic process; cofactor metabolic process; metabolic process; NAD biosynthetic process; nicotinamide nucleotide biosynthetic process; pyridine nucleotide biosynthetic process

References
PMID 9278503, PMID 10493123, PMID 16738553, PMID 10894752, PMID 8905232, PMID 11796112

Protein: Nicotinate-nucleotide adenylyltransferase (nadD, b0639, UniProt P0A752); also called Deamido-NAD(+) diphosphorylase, Deamido-NAD(+) pyrophosphorylase, Nicotinate mononucleotide adenylyltransferase, NaMN adenylyltransferase